Pathway: fatty acid biosynthesis
Organism: Anaeromyxobacter sp. (strain Fw109-5)

Class: Lipid metabolism

Member: Acyl carrier protein, gene acpP (Anae109_2736), UniProt A7HDZ1
  Location: Cytoplasm
  Function: Carrier of the growing fatty acid chain in fatty acid biosynthesis.
  Evidence for the pathway: by sequence model
